Ccdc57 mouse PMID:39592607
Organism: Mus musculus
Type: Gene Ontology causal activity model
Gene products: Ccdc57

Activities in causal order:
1. activity of Ccdc57 [direct assay: PMID 39592607]
   occurs in: ciliary basal body [PMID 39592607]

2. activity of Ccdc57 [mutant phenotype: PMID 39592607]
   is causally upstream of or within step 3 (cellular component organization) [mutant phenotype: PMID 39592607]

3. cellular component organization
   occurs in: axoneme [PMID 39592607]

4. activity of Ccdc57 [mutant phenotype: PMID 39592607]
   is causally upstream of or within cerebrospinal fluid circulation [mutant phenotype: PMID 39592607]

5. activity of Ccdc57 [mutant phenotype: PMID 39592607]
   is causally upstream of or within establishment of epithelial cell polarity [mutant phenotype: PMID 39592607]

6. activity of Ccdc57 [mutant phenotype: PMID 39592607]
   is causally upstream of or within epithelial cilium movement involved in extracellular fluid movement [mutant phenotype: PMID 39592607]

7. activity of Ccdc57 [mutant phenotype: PMID 39592607]
   is causally upstream of or within step 8 (ciliary basal body organization) [mutant phenotype: PMID 39592607]

8. ciliary basal body organization
   occurs in: epithelium [PMID 39592607]

9. activity of Ccdc57 [mutant phenotype: PMID 39592607]
   is causally upstream of or within step 10 (axoneme assembly) [mutant phenotype: PMID 39592607]

10. axoneme assembly
   occurs in: epithelium [PMID 39592607]